Pathway figure: Anticancer Targets and Signaling Pathways Activated by Britannin and Related Pseudoguaianolide Sesquiterpene Lactones
Paper: Anticancer Targets and Signaling Pathways Activated by Britannin and Related Pseudoguaianolide Sesquiterpene Lactones. Christian Bailly. Biomedicines. 2021 Oct;9(10):1325. PMC8533303, F6
Candidate Homo sapiens genes, from OCR of the figure and alias matching: MYC, MTOR, EIF4E

Caption: Modulation of the cMyc-HIF1α pathway by BRT. The compound downregulates expression of both cMyc and HIF1α, presumably via an interference with upstream effectors, such as mTOR and Rs/RAF. BRT also inhibits the direct interaction between cMyc and HIF1α. These different actions lead to a reduction in expression of specific proteins, including PD-L1, of which membrane expression is massively attenuated by BRT. These effects lead to inhibition of angiogenesis and cancer cell proliferation (adapted from []).
